GLUD1: pathway-derived functional interactions
Reactome functional interaction network. Organism: Homo sapiens.

- GLUD1 is acted on by [catalysis] SIRT3, SIRT4.
- GLUD1 is acted on by [expression control] E2F1, SP1, TFAP2A.
- GLUD1 is functionally linked, without direction, to [same complex, shared input] LONP1.